Organism: Homo sapiens

Ligands in cell-cell communication lists:
TNFSF10 (Tumor necrosis factor ligand superfamily member 10): listed by CellCall (via LIANA), CellPhoneDB (via LIANA), CellPhoneDB v5, CellTalkDB, Cellinker (via LIANA), ConnectomeDB2025, Guide to Pharmacology (via LIANA), HPMR (via LIANA), ICELLNET (via LIANA), ICELLNET v2, LIANA consensus, LRdb, NicheNet v1, NicheNet v2, OmniPath ligrecextra, Pavlicev 2017, Qiao 2014, Ramilowski 2015, Raredon 2019, connectomeDB2020, iTALK; Signaling by Tumor necrosis factor; ligand-receptor; Cytokine: TNF; plasma membrane; secreted ligand; literature supported; stimulation; TNF; PMID 11239407, 10549288, 15766588, 9311998, 9325248, 21525171, 11094155, 21459798, 16189514, 22585859, 25043603, 9430226, 9242610, 12628743, 10893238, 21822306, 19427028, 10542098, 20103630, 20097879, 10894161, 22266862, 10894160, 14585074, 9613612, 15538968, 9082980, 15688023, 9314565, 23678861, 16227629, 15110168
FASLG (Tumor necrosis factor ligand superfamily member 6): listed by CellPhoneDB (via LIANA), CellTalkDB, LIANA consensus, NicheNet v1, Qiao 2014; predicted; PMID 32103204
Calcium: listed by MetaLinksDB; metabolite binding; score 800
Chloride ion: listed by MetaLinksDB; metabolite binding; score 800
LILRA3 (Leukocyte immunoglobulin-like receptor subfamily A member 3): listed by Cellinker (via LIANA)
MET (Hepatocyte growth factor receptor): listed by Cellinker (via LIANA)
PIGR (Polymeric immunoglobulin receptor): listed by Cellinker (via LIANA)
PIK3CB (Phosphatidylinositol 4,5-bisphosphate 3-kinase catalytic subunit beta isoform): listed by NicheNet v1; predicted
Sodium: listed by MetaLinksDB; metabolite binding; score 800
Ursodeoxycholic acid: listed by MetaLinksDB; metabolite activation; score 938

Receptor: TNFRSF10B
Protein name: Tumor necrosis factor receptor superfamily member 10B